# NAD biosynthesis, tryptophan => quinolinate => NAD
KEGG module M00912
Class: Pathway modules > Metabolism of cofactors and vitamins > Cofactor and vitamin metabolism

Reaction steps
1) L-Tryptophan => L-Formylkynurenine. L-Tryptophan + Oxygen <=> L-Formylkynurenine (R00678, EC 1.13.11.11, 1.13.11.52); catalysed by tryptophan 2,3-dioxygenase (TDO2, kynA, K00453), indoleamine 2,3-dioxygenase (IDO, INDO, K00463). Genes: human TDO2, IDO2, IDO1; budding yeast BNA2.
2) L-Formylkynurenine => L-Kynurenine. L-Formylkynurenine + H2O <=> Formate + L-Kynurenine (R01959, EC 3.5.1.9); catalysed by arylformamidase (AFMID, K01432), arylformamidase (kynB, K07130), kynurenine formamidase (BNA7, K14263). Genes: human AFMID; budding yeast BNA7.
3) L-Kynurenine => 3-Hydroxy-L-kynurenine. L-Kynurenine + Oxygen + NADPH + H+ <=> 3-Hydroxy-L-kynurenine + NADP+ + H2O (R01960, EC 1.14.13.9); catalysed by kynurenine 3-monooxygenase (KMO, BNA4, K00486). Genes: human KMO; budding yeast BNA4.
4) 3-Hydroxy-L-kynurenine => 3-Hydroxyanthranilate. 3-Hydroxy-L-kynurenine + H2O <=> 3-Hydroxyanthranilate + L-Alanine (R02668, EC 3.7.1.3); catalysed by kynureninase (KYNU, kynU, K01556). Genes: human KYNU; budding yeast BNA5.
5) 3-Hydroxyanthranilate => 2-Amino-3-carboxymuconate semialdehyde. 3-Hydroxyanthranilate + Oxygen <=> 2-Amino-3-carboxymuconate semialdehyde (R02665, EC 1.13.11.6); catalysed by 3-hydroxyanthranilate 3,4-dioxygenase (HAAO, K00452). Genes: human HAAO; budding yeast BNA1.
6) 2-Amino-3-carboxymuconate semialdehyde => Quinolinate. Quinolinate + H2O <=> 2-Amino-3-carboxymuconate semialdehyde (R04293).
7) Quinolinate => Nicotinate D-ribonucleotide. Nicotinate D-ribonucleotide + Diphosphate + CO2 <=> Quinolinate + 5-Phospho-alpha-D-ribose 1-diphosphate (R03348, EC 2.4.2.19); catalysed by nicotinate-nucleotide pyrophosphorylase (carboxylating) (nadC, QPRT, K00767). Genes: human QPRT; budding yeast BNA6; Arabidopsis QPT; E. coli nadC.
8) Nicotinate D-ribonucleotide => Deamino-NAD+. ATP + Nicotinate D-ribonucleotide <=> Diphosphate + Deamino-NAD+ (R03005, EC 2.7.7.1, 2.7.7.18); catalysed by nicotinate-nucleotide adenylyltransferase (nadD, K00969), nicotinamide mononucleotide adenylyltransferase (NMNAT, K06210). Genes: human NMNAT2, NMNAT3, NMNAT1; budding yeast NMA2, NMA1; Arabidopsis NMNAT; E. coli nadD.
9) Deamino-NAD+ => NAD+. ATP + Deamino-NAD+ + Ammonia <=> AMP + Diphosphate + NAD+ (R00189, EC 6.3.1.5, 6.3.5.1); catalysed by NAD+ synthase (nadE, K01916). Genes: E. coli nadE. Alternatively: ATP + Deamino-NAD+ + L-Glutamine + H2O <=> AMP + Diphosphate + NAD+ + L-Glutamate (R00257, EC 6.3.5.1); catalysed by NAD+ synthase (glutamine-hydrolysing) (NADSYN1, QNS1, K01950). Genes: human NADSYN1; budding yeast QNS1; Arabidopsis AT1G55090.

Required orthologs, block by block
1) tryptophan 2,3-dioxygenase (TDO2, kynA, K00453) or indoleamine 2,3-dioxygenase (IDO, INDO, K00463)
2) arylformamidase (AFMID, K01432) or kynurenine formamidase (BNA7, K14263) or arylformamidase (kynB, K07130)
3) kynurenine 3-monooxygenase (KMO, BNA4, K00486)
4) kynureninase (KYNU, kynU, K01556)
5) 3-hydroxyanthranilate 3,4-dioxygenase (HAAO, K00452)
6) nicotinate-nucleotide pyrophosphorylase (carboxylating) (nadC, QPRT, K00767)
7) nicotinate-nucleotide adenylyltransferase (nadD, K00969) or nicotinamide mononucleotide adenylyltransferase (NMNAT, K06210)
8) NAD+ synthase (nadE, K01916) or NAD+ synthase (glutamine-hydrolysing) (NADSYN1, QNS1, K01950)

Logical definition
(K00453,K00463) (K01432,K14263,K07130) K00486 K01556 K00452 K00767 (K00969,K06210) (K01916,K01950)

Organisms with the complete set
547 genomes: Animals 418, Fungi 62, Bacteria 56, Other 10, Protists 1
Including Homo sapiens (human), Mus musculus (house mouse), Saccharomyces cerevisiae (budding yeast)

Pathways
Tryptophan metabolism (map00380)
Nicotinate and nicotinamide metabolism (map00760)
Metabolic pathways (map01100)
Biosynthesis of cofactors (map01240)

References
Panozzo C et al. Aerobic and anaerobic NAD+ metabolism in Saccharomyces cerevisiae. FEBS Lett 517:97-102 (2002) doi:10.1016/s0014-5793(02)02585-1
Wogulis M et al. Identification of formyl kynurenine formamidase and kynurenine aminotransferase from Saccharomyces cerevisiae using crystallographic, bioinformatic and biochemical evidence. Biochemistry 47:1608-21 (2008) doi:10.1021/bi701172v
Kurnasov O et al. NAD biosynthesis: identification of the tryptophan to quinolinate pathway in bacteria. Chem Biol 10:1195-204 (2003) doi:10.1016/j.chembiol.2003.11.011
